Protein ubiquitination in Pichia angusta (Yeast) (Hansenula polymorpha)

Class: Protein modification

Member: Peroxisome biogenesis factor 10, gene PEX10, UniProt Q00940, EC 2.3.2.27
  S-ubiquitinyl-[E2 ubiquitin-conjugating enzyme]-L-cysteine + [acceptor protein]-L-lysine = [E2 ubiquitin-conjugating enzyme]-L-cysteine + N(6)-ubiquitinyl-[acceptor protein]-L-lysine.
  Regulation: The E3 ubiquitin-protein ligase activity is stimulated by PEX12.
  Location: Peroxisome membrane; Multi-pass membrane protein
  Evidence for the pathway: by similarity
Member: Ubiquitin-conjugating enzyme E2 activator PEX22, gene PEX22, UniProt A2T0X6
  Location: Peroxisome membrane; Single-pass membrane protein; Cytoplasmic side
  Function: Peroxisomal membrane protein involved in the ubiquitination of proteins associated with the peroxisomal membrane (By similarity). Binds and facilitates active site remodeling of ubiquitin-conjugating enzyme E2 PEX4 through an allosteric mechanism (PubMed:29288668).
  Evidence for the pathway: experimental (PMID:29288668)
Member: Ubiquitin-conjugating enzyme E2 PEX4, gene PEX4, UniProt O60015, EC 2.3.2.23
  S-ubiquitinyl-[E1 ubiquitin-activating enzyme]-L-cysteine + [E2 ubiquitin-conjugating enzyme]-L-cysteine = [E1 ubiquitin-activating enzyme]-L-cysteine + S-ubiquitinyl-[E2 ubiquitin-conjugating enzyme]-L-cysteine.
  Location: Peroxisome membrane; Peripheral membrane protein; Cytoplasmic side
  Function: E2 ubiquitin-conjugating enzyme required for efficient functioning of the PTS1 import machinery (PubMed:9649431). Involved in the ubiquitination of proteins associated with the peroxisomal membrane (By similarity). Together with the peroxisomal retrotranslocation channel, involved in the monoubiquitination of the peroxisomal targeting signal receptor PEX5, targeting it for recycling to the cytosol (By similarity).
  Evidence for the pathway: by sequence model
